Prolidase (Xaa-Pro dipeptidase) (EC 3.4.13.9): catalytic mechanism

Prolidase is a ubiquitously distributed dipeptidase and the only known metalloenzyme in humans capable of cleaving the peptide bond preceding the amino acids proline (Pro) or hydroxyproline (Hyp) in Xaa-Pro (Xaa: any hydrophobic amino acid) dipeptides. Prolidase plays an important role in the degradation of dietary and endogenous proteins to recycle Pro for protein synthesis. Moreover, it's also involved in hydrolysis of Pro- and hydroxyproline-containing dipeptides in the last step of collagen catabolism. Diminished or absent prolidase activity is related to a rare autosomal disease, referred to as prolidase deficiency.
Reference protein: Xaa-Pro dipeptidase, PEPD (P12955) of Homo sapiens (Human)
Reaction: Gly-Pro (CHEBI:70744) + water (CHEBI:15377) => glycine (CHEBI:15428) + proline (CHEBI:26271)

Catalytic residues:
- Asp287 (Asp287 in PDB 5m4g chain A): metal ligand
- Asp276 (Asp276 in PDB 5m4g chain A): metal ligand
- Glu452 (Glu452 in PDB 5m4g chain A): metal ligand
- Glu412 (Glu412 in PDB 5m4g chain A): metal ligand, proton acceptor, proton donor
- His370 (His370 in PDB 5m4g chain A): metal ligand
- His377 (His377 in PDB 5m4g chain A): hydrogen bond donor
- Arg398 (Arg398 in PDB 5m4g chain A): hydrogen bond donor
- His255 (His255 in PDB 5m4g chain A): hydrogen bond donor

Mechanism proposal 1 (rating 3 of 3): A water molecule bound in the active site between the two Mn2+ ions is activated by the abstraction of a proton resulting in the OH- bridged structure. The substrate GlyPro is then bound and His255 moves toward the active site to coordinate the carboxylate group of the substrate. The amide nitrogen and the carbonyl oxygen of the scissile bond of GlyPro are both coordinated by Mn2+ ions facilitating the build-up of a partial positive charge at the carbon atom. The nucleophilic attack of the hydroxide ion results in the formation of a (hypothetical) tetrahedral intermediate. Subsequently, proton transfer and rearrangement of the electrons lead to the breaking of the scissile peptide bond. After the products have left, the productive state of the enzyme is reformed by taking up a water molecule from bulk solvent.
Step 1. Two Mn2+ ions are coordinated by the many residues and a water molecule in the active site. Glu412 abstracts a proton from the bridging water molecule, resulting in the OH- -bridged structure
Step 2. Nucleophilic attack of the hydroxide ion onto the carbonyl C-atom, leading to the formation of a tetrahedral intermediate.
Step 3. The intermediate collapses leading to the formation of the products. The nitrogen of the proline is here inferred to be protonated directly by Glu412. The first product (Gly) leaves the active site, then, the return of the protein conformation to the open state kicks the second product (Pro) out of the active site. After the products have left, the productive state of the enzyme is reformed by taking up a water molecule from bulk solvent.
Chemical components: bimolecular nucleophilic addition, inferred reaction step, overall product formed, native state of enzyme regenerated, unimolecular elimination by the conjugate base, coordination to a metal ion, overall reactant used, intramolecular rearrangement, intermediate formation, proton transfer
References: Can human prolidase enzyme use different metals for full catalytic activity? (PMID:21425789); Dual inhibition of ErbB1 and ErbB2 in cancer by recombinant human prolidase mutant hPEPD-G278D. (PMID:27286447); Substrate specificity and reaction mechanism of human prolidase. (PMID:28677335); doi:10.1021/cr0101757
